A biochemical reaction

Equation:
N-((R)-Pantothenoyl)-L-cysteine <=> Pantetheine + CO2

Compounds:
- CO2 (C00011, CO2)
- Pantetheine (C00831, C11H22N2O4S)
- N-((R)-Pantothenoyl)-L-cysteine (C04079, C12H22N2O6S)

Substrate-product pairs:
- Pantetheine / N-((R)-Pantothenoyl)-L-cysteine (RC00822)

Pathways:
- Pantothenate and CoA biosynthesis (map00770)

This reaction is N-((R)-pantothenoyl)-L-cysteine carboxy-lyase.
KEGG reaction R02972

Enzymes:
- pantothenoylcysteine decarboxylase (EC 4.1.1.30)

Cross-references:
- RHEA: 15080
